D-myo-inositol-pentakisphosphates (cpd26837) in ModelSEED biochemistry

formula C6H7O21P5, charge -10, mass 580.0; SMILES O=P([O-])([O-])OC1C(O)C(OP(=O)([O-])[O-])C(OP(=O)([O-])[O-])C(OP(=O)([O-])[O-])C1OP(=O)([O-])[O-]; InChIKey CTPQAXVNYGZUAJ-UHFFFAOYSA-D

Synonyms: a D myo-inositol penta kis phosphate

MetaCyc D-myo-inositol-pentakisphosphates

Formed in:
- H2O + Phytate <=> Phosphate + D-myo-inositol-pentakisphosphates (rxn24520, EC 3.1.3.62)
- H2O + CuII-phytate + a CoxF protein <=> Phosphate + D-myo-inositol-pentakisphosphates + [CoxF]-bound-Cu2+ (rxn57856)